SFMBT1
Organism: Homo sapiens
Identifier: Q9UHJ3
Protein name: Scm-like with four MBT domains protein 1

Regulation collected from pathway and interaction resources:
- Signalling regulators without a cited paper, each activates SFMBT1: DYRK3 [PhosphoNetworks, Wang]; NEK4 [Wang]
- FOXP3 (Forkhead box protein P3) regulates transcription of SFMBT1 [HTRIdb; PMID 20554955]
- MYC (Myc proto-oncogene protein) induces transcription of SFMBT1 [DoRothEA-A, HTRI, HTRIdb, RegNetwork, TRED, DoRothEA confidence A; PMID 12747840]
- Binding partners, no direction known: ACP1 [HPRD, SPIKE; PMID 16189514]; PHC1 [HPRD, SPIKE; PMID 16189514]; PHC2 [HPRD, IntAct, SPIKE; PMID 16189514, 25416956, 16713569]; ZCCHC10 [HuRI, IntAct; PMID 25416956, 32296183]

Intercellular roles and location: intracellular